MNXR176517: RXN-12878.c

Reaction: 2-oxoglutarate + 2 H(+) + 2 Reduced-ferredoxins + NH4(+) = 2 Oxidized-ferredoxins + L-glutamate + H2O
Mass and charge balanced.
Compounds:
- 2-oxoglutarate (MNXM1368744; chebi:16810), C5H4O5, charge -2, SMILES O=C([O-])CCC(=O)C(=O)[O-]
- H(+) (MNXM1; mnx:PROTON), H, charge 1, SMILES [H+]
- Reduced-ferredoxins (MNXM681091; seedM:cpd28082), Fe2S2*8, charge 5, SMILES [*][*][Fe+2]1([*][*])S[Fe+3]([*][*])([*][*])S1
- NH4(+) (MNXM729302; chebi:28938), H4N, charge 1, SMILES [H][N+]([H])([H])[H]
- Oxidized-ferredoxins (MNXM588581; seedM:cpd27757), Fe2S2*8, charge 6, SMILES [*][*][Fe+3]1([*][*])S[Fe+3]([*][*])([*][*])S1
- L-glutamate (MNXM741173; chebi:29985), C5H8NO4, charge -1, SMILES [NH3+][C@@H](CCC(=O)[O-])C(=O)[O-]
- H2O (WATER; mnx:WATER), H2O, charge 0, SMILES [H]O[H]

The same reaction in each source database:
- ModelSEED rxn23227 (RXN-12878.c): H2O + L-Glutamate + 2 Oxidized-ferredoxins = NH3 + 2-Oxoglutarate + 2 H+ + 2 Reduced-ferredoxins
- ModelSEED rxn46434: H2O + L-Glutamate + 2 Oxidized-ferredoxins = 2-Oxoglutarate + 2 H+ + NH4+ + 2 Reduced-ferredoxins
